Reaction catalysed:
- citrate + ATP + CoA = (3S)-citryl-CoA + ADP + phosphate
Rhea reactions: citrate + ATP + CoA = (3S)-citryl-CoA + ADP + phosphate (RHEA:21472)

This is EC 6.2.1.18, citrate--CoA ligase.
Class: Ligases (EC 6.-.-.-) > Forming carbon-sulfur bonds (EC 6.2.-.-) > Acid--thiol ligases (EC 6.2.1.-)
Comments:
- Component of EC 4.1.3.8.
